# Solute carrier family 12 member 6 (gene SLC12A6, UniProt Q9UHW9, HMDBP03070, locus 15q13); also called Electroneutral potassium-chloride cotransporter 3, K-Cl cotransporter 3

Organism: Homo sapiens
Type: transporter
Location: Membrane; Multi-pass membrane protein
General function: Involved in transport
Specific function: Mediates electroneutral potassium-chloride cotransport. May be activated by cell swelling. May contribute to cell volume homeostasis in single cells
Domains: AA_permease (PF00324), KCl_Cotrans_1 (PF03522)

## Pathways
Amiloride Action Pathway (SMP00133); Bendroflumethiazide Action Pathway (SMP00090); Blue diaper syndrome (SMP00583); Bumetanide Action Pathway (SMP00088); Chlorothiazide Action Pathway (SMP00078); Chlorthalidone Action Pathway (SMP00122); Cyclothiazide Action Pathway (SMP00103); Cystinuria (SMP00723); Eplerenone Action Pathway (SMP00135); Ethacrynic Acid Action Pathway (SMP00097); Furosemide Action Pathway (SMP00115); Glucose Transporter Defect (SGLT2) (SMP00184); Hartnup Disorder (SMP00189); Hydrochlorothiazide Action Pathway (SMP00100); Hydroflumethiazide Action Pathway (SMP00108); Iminoglycinuria (SMP00193); Indapamide Action Pathway (SMP00110); Kidney Function (SMP00483); Lysinuric Protein Intolerance (SMP00197); Lysinuric protein intolerance (LPI) (SMP00585); Methyclothiazide Action Pathway (SMP00081); Metolazone Action Pathway (SMP00105); Polythiazide Action Pathway (SMP00080); Quinethazone Action Pathway (SMP00091); Spironolactone Action Pathway (SMP00134); Torsemide Action Pathway (SMP00118); Triamterene Action Pathway (SMP00132); Trichlormethiazide Action Pathway (SMP00121)

## Associated metabolites
Chloride ion

## Gene Ontology
Component: cell part; membrane; membrane part; intrinsic to membrane; integral to membrane
Function: substrate-specific transmembrane transporter activity; ion transmembrane transporter activity; anion transmembrane transporter activity; anion:cation symporter activity; cation:chloride symporter activity; transmembrane transporter activity; transporter activity
Process: establishment of localization; transport; ion transport; chloride transport; sodium ion transport; monovalent inorganic cation transport; transmembrane transport; cation transport; anion transport; inorganic anion transport

## References
PMID 18669648, PMID 19690332, PMID 17974005, PMID 11551954, PMID 10600773, PMID 10187864, PMID 10347194, PMID 12368912